CTP synthase (At1g30820, UniProt A0A178WJZ2)

Organism: not recorded
EC: 6.3.4.2

Function
Catalyzes the ATP-dependent amination of UTP to CTP with either L-glutamine or ammonia as the source of nitrogen.

Reactions catalysed
Uridine triphosphate + Ammonia + Adenosine triphosphate => Cytidine triphosphate + Phosphate + Adenosine diphosphate